Class: enzyme

Ligands:
compound 3 [PMID: 8410973] (inhibitor, inhibition; pKi 9.1; human; PMID 8410973)

Target: progastricsin
Family: A1: Pepsin
Genes: human PGC; mouse Pgc; rat Pgc